A biosynthetic gene cluster
Organism: Aspergillus terreus (NCBI taxon 33178)
Biosynthetic class: NRPS; PKS, Type I
Locus: BKZM02000013.1, positions 873750-902053. Evidence linking the locus to the compound: Heterologous expression [doi:10.1021/acscentsci.5c02019]
Annotation: completeness unknown, quality questionable.

References: doi:10.1021/acscentsci.5c02019

This cluster makes HB-35018 (MIBiG BGC0003271).

Compounds
HB-35018: C23H31NO4, 385.2253 Da; SMILES O=C1[C@@H](CCCO)NC([C@@]([C@@]2(C)[C@]3([H])[C@](C=C(C)[C@H](CCC)[C@H]34)([H])CC=C2)1C4=O)=O; bioactivity: Antifungal (tested, not observed); structure evidence: NMR [doi:10.1021/acscentsci.5c02019]; Mass spectrometry [doi:10.1021/acscentsci.5c02019]